COX4I1: pathway-derived functional interactions
Reactome functional interaction network. Organism: Homo sapiens.

COX4I1 inhibits (-) and is acted on by [activation, inhibition] HIGD1C.
COX4I1 is acted on by [activation] HIGD1A, HIGD2A, RAB5IF.
COX4I1 is acted on by [catalysis, same complex, shared input] COA3.
COX4I1 is acted on by [catalysis] COA5, COQ10A, COQ10B, COX11, COX15, COX16, COX19, SCO1, SCO2.
COX4I1 is acted on by [expression control] ETS1, SP1.
COX4I1 is functionally linked, without direction, to [catalysis, inhibition] CYCS.
COX4I1 is functionally linked, without direction, to [same complex, same reaction, shared input] COX6A1, COX6A2, COX6B1, COX6B2, COX7A1, COX7A2, COX7A2L, COX7B, COX7C, COX8A, COX8C, MT-CO1, MT-CO2, MT-CO3, NDUFA4.
COX4I1 is functionally linked, without direction, to [same complex, same reaction] COX5A, COX5B, COX6C.
COX4I1 is functionally linked, without direction, to [same complex, shared input] CMC1, COA1, COX14, SMIM20, SURF1, YME1L1.
COX4I1 is functionally linked, without direction, to [same complex] TIMM21.
COX4I1 is functionally linked, without direction, to [same reaction] COX4I2, PET100, PET117, PNKD, TACO1, TMEM223.
COX4I1 is functionally linked, without direction, to [shared input] COX17.